L-lysine degradation V

Source: MetaCyc pathway diagram

Processes:
1. lys => D-lysine
   catalysed by: lysine racemase
2. D-lysine + O2 + H2O => hydrogen peroxide + 6-amino-2-oxohexanoate + ammonium
   catalysed by: AmaD
3. 6-amino-2-oxohexanoate => H+ + H2O + 1-piperideine-2-carboxylate
4. 1-piperideine-2-carboxylate + NAD(P)H + 2 H+ => NAD(P)+ + L-pipecolate
   catalysed by: DpkA (inhibited by Co2+, fluoride, Zn2+, Mn2+, potassium cyanide, Hg2+, p-chloromercuribenzoate); ketimine reductase
5. O2 + L-pipecolate => hydrogen peroxide + H+ + 1-piperideine 6-carboxylate
   catalysed by: L-pipecolate oxidase [peroxisome]; AmaB [membrane]
6. NAD+ + 1-piperideine 6-carboxylate + 2 H2O => L-2-aminoadipate + H+ + NADH
   catalysed by: Pcd (inhibited by NADH); Pcd; AmaA (inhibited by hydroxylamine, sulfite, ATP, potassium cyanide)
7. L-2-aminoadipate + 2-oxoglutarate <=> glu + 2-oxoadipate
   catalysed by: LysN; kynurenine/alpha-aminoadipate aminotransferase; α-aminoadipate aminotransferase
8. 2-oxoadipate + H2O => CO2 + glutarate
9. succinyl-CoA + glutarate <=> glutaryl-CoA + succinate
   catalysed by: succinyl-CoA-glutarate CoA-transferase [mitochondrial matrix]

Identifier: PWY-5283
